Reaction class: O1a-O2a:*-O1a:C1c-C1c
KEGG reaction class RC00982 (atom-type changes at the reaction centre, the different atoms and the matched atoms)

Substrate-product pairs:
- Prostaglandin H2 / Prostaglandin G2
- (15S)-15-Hydroxy-5,8,11-cis-13-trans-eicosatetraenoate / 15(S)-HPETE
- 5(S)-HETE / 5(S)-HPETE
- 12(S)-HPETE / 12(S)-HETE

Reactions:
- Prostaglandin H2 + Acceptor + H2O <=> Prostaglandin G2 + Reduced acceptor (R00073)
- 2 Glutathione + 5(S)-HPETE <=> Glutathione disulfide + 5(S)-HETE + H2O (R07034)
- 2 Glutathione + 15(S)-HPETE <=> Glutathione disulfide + (15S)-15-Hydroxy-5,8,11-cis-13-trans-eicosatetraenoate + H2O (R07035)
- 2 Glutathione + 12(S)-HPETE <=> Glutathione disulfide + 12(S)-HETE + H2O (R13043)

Pathways:
- Arachidonic acid metabolism (rn00590)
- Metabolic pathways (rn01100)

Orthologs:
- prostaglandin-endoperoxide synthase 1 [EC:1.14.99.1] (K00509)
- phospholipid-hydroperoxide glutathione peroxidase [EC:1.11.1.12] (K05361)
- prostaglandin-endoperoxide synthase 2 [EC:1.14.99.1] (K11987)
